FecI (fecI, PA3899)

Organism: Pseudomonas aeruginosa PAO1
Location: Cytoplasmic
General function: regulation of transcription, DNA-templated, DNA-templated transcription, initiation, regulation of iron ion transport
Specific function: sigma factor activity, sequence-specific DNA binding transcription factor activity, DNA binding